Automatic matches of the figure's words to Homo sapiens gene names (unchecked): SMAD3, MTOR, IFNG, TNF, FOXM1, CX3CL1

Caption: FOXM1 is involved in regulation of diabetes-related inflammatory responses. FOXM1 is involved in the pathogenesis of diabetes by regulating the expression of inflammation-associated mediators IL-1, IL-6, TNF-α, and cytokines MCP-1, CCL2, and CX3CL1. In addition, FOXM1 regulates certain inflammation-related signaling pathways, such as Wnt/β-catenin, JAK/STAT, NF-κB, TGF-β1/Smad3, PI3K/AKT/mTOR and P38MAPK. FOXM1, forkhead box M1; MCP-1, monocyte chemotactic protein-1; CCL2, chemokine (C-C motif) ligand 2; CX3CL1, C-X3-C motif chemokine ligand 1; Th, T helper.
Paper: Role of transcription factor FOXM1 in diabetes and its complications (Review). Baoqing Zhao, et al. Int J Mol Med. 2023 Nov;52(5):101. PMC10542959, F3
Pathway figure: FOXM1 is involved in regulation of diabetes-related inflammatory responses
